Pathway: L-arabinose degradation via L-ribulose
Organism: Thermotoga maritima (strain ATCC 43589 / DSM 3109 / JCM 10099 / NBRC 100826 / MSB8)

Class: Carbohydrate degradation

Sub-pathway: D-xylulose 5-phosphate from L-arabinose (bacterial route)
Step 1 of 3: L-arabinose isomerase, gene araA (TM_0276), UniProt Q9WYB3, EC 5.3.1.4
  beta-L-arabinopyranose = L-ribulose [RHEA:14821]
  Cofactors: Mn(2+)
  Function: Catalyzes the conversion of L-arabinose to L-ribulose.
  Evidence for the pathway: by sequence model
